Organism: not recorded
Copies in the complex: 4

Reactions catalysed:
L-Malic acid + NADP <=> Pyruvic acid + Carbon dioxide + NADPH + Hydrogen Ion
NADP + L-Malic acid => NADPH + Hydrogen + Carbon dioxide + Pyruvic acid

Enzyme or complex: NADP-dependent malic enzyme (Malic enzyme, UniProt H7BWU6)